Pathway figure: The prostaglandin (PG) producing cyclooxygenase (COX) pathway and specific receptors that influence growth and atrophy in skeletal muscle
Paper: Prostaglandin and myokine involvement in the cyclooxygenase-inhibiting drug enhancement of skeletal muscle adaptations to resistance exercise in older adults. Todd A. Trappe, et al. Am J Physiol Regul Integr Comp Physiol. 2013 Feb 1;304(3):R198-R205. PMC3567351, Fig. 1
Text mining of the figure suggests these Homo sapiens genes: COX7B2, COX15, PLA2G4A, COX8C, COX4I2, COX5A, COX6B2, PLA2G2C, PLA2G2A, PLA2G1B, PLA2G12A, COX6A1, COX4I1, COX5B, PLA2G5, COX11, PLA2G4C, PLA2G3, COX10, COX7B, COX7A1, COX17, PLA2G10, PLA2G7, COX8A, PLA2G6, COX7A2, PLA2G2D, PLA2G4D, PLA2G2E, PLA2G2F, COX6B1, PLA2G12B, COX6A2

Caption: Schematic of the prostaglandin (PG) producing cyclooxygenase (COX) pathway and specific receptors that influence growth and atrophy in skeletal muscle. See for additional nomenclature, isoform, variant, and gene information. All of the enzymes and receptors in blue were measured in the current study.
